Pathway: tRNA modification
Organism: Bordetella petrii (strain ATCC BAA-461 / DSM 12804 / CCUG 43448 / CIP 107267 / Se-1111R)

Class: tRNA modification

Member: tRNA-cytidine(32) 2-sulfurtransferase, gene ttcA (Bpet0329), UniProt A9HY25, EC 2.8.1.-
  cytidine(32) in tRNA + S-sulfanyl-L-cysteinyl-[cysteine desulfurase] + AH2 + ATP => 2-thiocytidine(32) in tRNA + L-cysteinyl-[cysteine desulfurase] + A + AMP + diphosphate + H(+) [RHEA:57048]
  Cofactors: Mg(2+), [4Fe-4S] cluster
  Location: Cytoplasm
  Evidence for the pathway: by sequence model
